INO80 chromatin remodeling complex

Organism: Homo sapiens

Subunits
Actin-like protein 6A (ACTL6A, UniProt O96019). Involved in transcriptional activation and repression of select genes by chromatin remodeling (alteration of DNA-nucleosome topology). Required for maximal ATPase activity of SMARCA4/BRG1/BAF190A and for association of the SMARCA4/BRG1/BAF190A containing remodeling complex BAF with chromatin/nuclear matrix. Belongs to the neural progenitors-specific chromatin remodeling complex (npBAF complex) and is required for the proliferation of neural progenitors. During neural development a switch from a stem/progenitor to a post-mitotic chromatin remodeling mechanism occurs as neurons exit the cell cycle and become committed to their adult state. The transition from proliferating neural stem/progenitor cells to post-mitotic neurons requires a switch in subunit composition of the npBAF and nBAF complexes. As neural progenitors exit mitosis and differentiate into neurons, npBAF complexes which contain ACTL6A/BAF53A and PHF10/BAF45A, are exchanged for homologous alternative ACTL6B/BAF53B and DPF1/BAF45B or DPF3/BAF45C subunits in neuron-specific complexes (nBAF). The npBAF complex is essential for the self-renewal/proliferative capacity of the multipotent neural stem cells. The nBAF complex along with CREST plays a role regulating the activity of genes essential for dendrite growth (By similarity). Component of the NuA4 histone acetyltransferase (HAT) complex which is involved in transcriptional activation of select genes principally by acetylation of nucleosomal histones H4 and H2A. This modification may both alter nucleosome - DNA interactions and promote interaction of the modified histones with other proteins which positively regulate transcription. This complex may be required for the activation of transcriptional programs associated with oncogene and proto-oncogene mediated growth induction, tumor suppressor mediated growth arrest and replicative senescence, apoptosis, and DNA repair. NuA4 may also play a direct role in DNA repair when recruited to sites of DNA damage. Putative core component of the chromatin remodeling INO80 complex which is involved in transcriptional regulation, DNA replication and probably DNA repair.
Actin-related protein 5 (ACTR5, UniProt Q9H9F9). Proposed core component of the chromatin remodeling INO80 complex which is involved in transcriptional regulation, DNA replication and probably DNA repair. Involved in DNA double-strand break repair and UV-damage excision repair.
Actin-related protein 8 (ACTR8, UniProt Q9H981). Plays an important role in the functional organization of mitotic chromosomes. Exhibits low basal ATPase activity, and unable to polymerize.
INO80 complex subunit C (INO80C, UniProt Q6PI98). Proposed core component of the chromatin remodeling INO80 complex which is involved in transcriptional regulation, DNA replication and probably DNA repair.
INO80 complex subunit E (INO80E, UniProt Q8NBZ0). Putative regulatory component of the chromatin remodeling INO80 complex which is involved in transcriptional regulation, DNA replication and probably DNA repair.
INO80 complex subunit D (INO80D, UniProt Q53TQ3). Putative regulatory component of the chromatin remodeling INO80 complex which is involved in transcriptional regulation, DNA replication and probably DNA repair.
DNA helicase INO80 (INO80, UniProt Q9ULG1), EC 3.6.4.12. DNA helicase and probable main scaffold component of the chromatin remodeling INO80 complex which is involved in transcriptional regulation, DNA replication and probably DNA repair; according to PubMed:20687897 the contribution to DNA double-strand break repair appears to be largely indirect through transcriptional regulation. Recruited by YY1 to YY1-activated genes, where it acts as an essential coactivator. Binds DNA. In vitro, has double stranded DNA-dependent ATPase activity. Involved in UV-damage excision repair, DNA replication and chromosome segregation during normal cell division cycle.
Microspherule protein 1 (MCRS1, UniProt Q96EZ8). Modulates the transcription repressor activity of DAXX by recruiting it to the nucleolus. As part of the NSL complex it may be involved in acetylation of nucleosomal histone H4 on several lysine residues. Putative regulatory component of the chromatin remodeling INO80 complex which is involved in transcriptional regulation, DNA replication and probably DNA repair. May also be an inhibitor of TERT telomerase activity.
Nuclear factor related to kappa-B-binding protein (NFRKB, UniProt Q6P4R8). Binds to the DNA consensus sequence 5'-GGGGAATCTCC-3'.
RuvB-like 1 (RUVBL1, UniProt Q9Y265), EC 3.6.4.12. Possesses single-stranded DNA-stimulated ATPase and ATP-dependent DNA helicase (3' to 5') activity; hexamerization is thought to be critical for ATP hydrolysis and adjacent subunits in the ring-like structure contribute to the ATPase activity. Component of the NuA4 histone acetyltransferase complex which is involved in transcriptional activation of select genes principally by acetylation of nucleosomal histones H4 and H2A. This modification may both alter nucleosome - DNA interactions and promote interaction of the modified histones with other proteins which positively regulate transcription. This complex may be required for the activation of transcriptional programs associated with oncogene and proto-oncogene mediated growth induction, tumor suppressor mediated growth arrest and replicative senescence, apoptosis, and DNA repair. The NuA4 complex ATPase and helicase activities seem to be, at least in part, contributed by the association of RUVBL1 and RUVBL2 with EP400. NuA4 may also play a direct role in DNA repair when recruited to sites of DNA damage. Proposed core component of the chromatin remodeling INO80 complex which is involved in transcriptional regulation, DNA replication and probably DNA repair. Plays an essential role in oncogenic transformation by MYC and also modulates transcriptional activation by the LEF1/TCF1-CTNNB1 complex. Essential for cell proliferation. May be able to bind plasminogen at cell surface and enhance plasminogen activation.
RuvB-like 2 (RUVBL2, UniProt Q9Y230), EC 3.6.4.12. Possesses single-stranded DNA-stimulated ATPase and ATP-dependent DNA helicase (5' to 3') activity; hexamerization is thought to be critical for ATP hydrolysis and adjacent subunits in the ring-like structure contribute to the ATPase activity. Component of the NuA4 histone acetyltransferase complex which is involved in transcriptional activation of select genes principally by acetylation of nucleosomal histones H4 and H2A. This modification may both alter nucleosome - DNA interactions and promote interaction of the modified histones with other proteins which positively regulate transcription. This complex may be required for the activation of transcriptional programs associated with oncogene and proto-oncogene mediated growth induction, tumor suppressor mediated growth arrest and replicative senescence, apoptosis, and DNA repair. The NuA4 complex ATPase and helicase activities seem to be, at least in part, contributed by the association of RUVBL1 and RUVBL2 with EP400. NuA4 may also play a direct role in DNA repair when recruited to sites of DNA damage. Proposed core component of the chromatin remodeling INO80 complex which is involved in transcriptional regulation, DNA replication and probably DNA repair. Plays an essential role in oncogenic transformation by MYC and also modulates transcriptional activation by the LEF1/TCF1-CTNNB1 complex. May also inhibit the transcriptional activity of ATF2.
Transcription factor E2-alpha (TCF3, UniProt P15923). Transcriptional regulator. Involved in the initiation of neuronal differentiation. Heterodimers between TCF3 and tissue-specific basic helix-loop-helix (bHLH) proteins play major roles in determining tissue-specific cell fate during embryogenesis, like muscle or early B-cell differentiation. Dimers bind DNA on E-box motifs: 5'-CANNTG-3'. Binds to the kappa-E2 site in the kappa immunoglobulin gene enhancer. Binds to IEB1 and IEB2, which are short DNA sequences in the insulin gene transcription control region.
INO80 complex subunit B (INO80B, UniProt Q9C086). Induces growth and cell cycle arrests at the G1 phase of the cell cycle.